Structure of (—)-epigallocatechin-3-gallate (EGCG)
The Green Tea Polyphenol(—)-epigallocatechin-3-gallate and its beneficial roles in chronic kidney disease. Hui Bao, et al. J Transl Int Med. 2016 Sep 1;4(3):99-103. PMC5290885, F1

A: Structure of (—)-epigallocatechin-3-gallate (EGCG). B: Figure IB: EGCG regulates NF-κB signaling pathway, facilitates the release of Nrf2 for nuclear translocation, and finally induces the expression of some representative antioxidant enzymes in renal tissue, like HO-1 and GSH synthesis. In addition, EGCG substantially suppressed the expression of inflammatory cytokines and hindered the generation of ROS. C: : EGCG attenuates the apoptosis in the kidney by regulating endoplasmic reticulum (ER) stress pathway and mitochondrial pathway. GRP78, glucose-regulated protein 78. ROS, reactive oxygen species; PI3K, phosphatidylinositol 3-kinase; MAPK, mitogen-activated protein kinase; PKC, proteinkinase C; Keap1, Kelch-like ECH-associated protein 1; Nrf2, nuclear factor erythroid 2-related factor 2; HO-1, heme oxygenase-1; TNF-α, tumor necrosis factor-α; MCP-1, monocyte chemotactic protein 1; GSH, glutathione.

Automatic matches of the figure's words to Homo sapiens gene names (unchecked): CASP14, HMOX1, MAPK8, MAPK11, IL1A, IL1B, CASP12, HSPA5, CCL2, NFKB1, NFKB2, KEAP1, CASP3, CASP4, MAPK9, MAPK13, MAPK12, BAX, BCL2, CASP10, PIK3CA, PIK3CB, PIK3CD, CASP1, CASP2, PIK3R3, PRKD3, CASP5, CASP6, PRKCE, PIK3R6, PIK3R5, PIK3R4, PRKCZ, TNF, PRKCI, RELA, PIK3CG, REL, MAPK10, RELB, MAPK1, MAPK3, PRKCQ, MAPK14, PRKCB, PRKCD, PRKCG, PRKCA, CASP8, CASP9, CASP7, PRKCH
